Possible Homo sapiens genes, matched automatically to the figure's text: IRS1, PDK1, MTOR, RICTOR, MLST8

Caption: Scheme of PI3K pathway with candidate regulators of mTORC2 colored in green. Insulin and growth-factors activate RTK signaling through PI3K and the well-known regulation of mTORC1 with negative feedback on IRS-1. The regulation of mTORC2 is unclear
Paper: Unraveling the regulation of mTORC2 using logical modeling. Kirsten Thobe, et al. Cell Commun Signal. 2017;15:6. PMC5244562, F1
Pathway figure: Scheme of PI3K pathway with candidate regulators of mTORC2 colored in green
